MNXR106296: Concentrative Nucleoside Transporter (CNT)

Reaction: Na(+) (MNXM27) [side 1] + 2'-deoxyinosine (MNXM935) [side 1] = Na(+) (MNXM27) [side 2] + 2'-deoxyinosine (MNXM935) [side 2]
Mass and charge balanced. Transport between compartments.
Compounds:
- Na(+) (MNXM27; chebi:29101), Na, charge 1, SMILES [Na+]
- 2'-deoxyinosine (MNXM935; chebi:28997), C10H12N4O4, charge 0, SMILES O=C1NC=NC2=C1N=CN2[C@H]1C[C@H](O)[C@@H](CO)O1
EC numbers: 2.A.41.2.4

The same reaction in each source database:
- BiGG r2449 (Concentrative Nucleoside Transporter (CNT)): Deoxyinosine [cytosol] + Sodium [cytosol] = Deoxyinosine [extracellular] + Sodium [extracellular]
- VMH r2449: Sodium [extracellular] + Deoxyinosine [extracellular] => Sodium [cytosol] + Deoxyinosine [cytosol]
